# yqjK

Organism: Bacillus subtilis 168
Source: DBTBS 4.1

Genes
Genes Synonyms Direction Genome position Function COG ID
yqjK
- 2478006..2478929 COG1234R

Operon evidence: Northern blotting; upstream and downstream genes are on the opposite strand
Reference: BSORF

Promoters

No Data

Terminator

Terminator sequence Absolute position Position from stop codon Free energy [kcal/mol] Downstream of
TAAAAGACCGGGAATCCCTTACGGCCCGGTCTTTTTTTACGTTAAT
     >>>>>>>>>>>>     <<<<<<<<<
2477741..2477766
240..265
-14.3
yqjK
